Organism: Homo sapiens
Source: miRTarBase
Content: experimentally tested microRNA to target interactions; genes are those of the organism named

Weak evidence from HITS-CLIP, PMID 19536157 (2):
GIGYF1 RNF166

Weak evidence from HITS-CLIP, PMID 23313552 (1):
XPO6

Weak evidence from HITS-CLIP, PMID 23824327 (3):
- SYNJ2BP (synaptojanin 2 binding protein)
- AGTRAP (angiotensin II receptor associated protein)
- URGCP-MRPS24 (URGCP-MRPS24 readthrough)

Weak evidence from PAR-CLIP, PMID 22012620 (1):
PLEKHG4B

Weak evidence from PAR-CLIP, PMID 22291592 (2):
- NKX2-5 (NK2 homeobox 5)
- TGIF2 (TGFB induced factor homeobox 2)

Weak evidence from PAR-CLIP, PMID 23592263 (18):
BBC3 RBM28 FBXO44 GFRA1 RTN4R ZNF490 POU3F3 REXO1 C3orf80 SDF4 BTG2 ABCC5 HCFC1 FASTK HOXD3 AOPEP IFNAR1 SPNS1

Weak evidence from PAR-CLIP, PMID 26701625 (15):
AGO2 CBX8 CTSA FOXK1 MAPKAPK2 MCM5 MIDEAS NFIC PIAS4 PKD1 SKI SLC7A5 TFAP2A TK1 ZBTB7B

microRNA: hsa-miR-6820-5p
